Thermodynamics of the reactions of methylenetetrahydrofolate dehydrogenase (NADP+) (EC 1.5.1.5), NIST TECRDB

5,10-methylenetetrahydrofolate(aq) + NADP(ox)(aq) = 10-formyltetrahydrofolate(aq) + NADP(red)(aq)
  95PEL/MAC Method: spectrophotometry and enzymatic assay.
  - K' 16, T 303.15 K, pH 7.3, rating B
5,10-methylenetetrahydrofolate(aq) + NADP(aq) = 5,10-methenyltetrahydrofolate(aq) + NADPH(aq)
  Uyeda K.; Rabinowitz J.C.; J. Biol. Chem.; 242 4378 (1967). Method: spectrophotometry. Buffer: potassium maleate (0.05 mol dm-3).
  - K' 0.14, T 298.15 K, pH 6.9, rating B